Reaction: 7-methylxanthine:oxygen oxidoreductase
KEGG reaction R07979

Equation:
7-Methylxanthine + Oxygen + H2O <=> 7-Methyluric acid + Hydrogen peroxide

Compounds:
  H2O (C00001, H2O)
  Oxygen (C00007, O2)
  Hydrogen peroxide (C00027, H2O2)
  7-Methylxanthine (C16353, C6H6N4O2)
  7-Methyluric acid (C16355, C6H6N4O3)

Substrate-product pairs:
  7-Methylxanthine / 7-Methyluric acid (RC02017)
  Oxygen / Hydrogen peroxide (RC02755)

Pathways:
  Caffeine metabolism (map00232)

Enzymes:
  xanthine oxidase (EC 1.17.3.2)

Orthologs:
  xanthine dehydrogenase/oxidase (XDH, K00106): human XDH; Arabidopsis XDH1, XDH2
